Mitochondrial rescue of stalled mitochondrial ribosome (Dmel)
Organism: Drosophila melanogaster
Type: Gene Ontology causal activity model
Gene products: CG30100, CG4884, CG6094, HemK1, mIF3

Steps, upstream to downstream:
1. peptide chain release factor N(5)-glutamine methyltransferase activity, enabled by HemK1 [GO_REF:0000024]
   input: CG6094 [GO_REF:0000024]
   occurs in: mitochondrial matrix [GO_REF:0000050]
   part of: positive regulation of mitochondrial translation [GO_REF:0000033]
   directly positively regulates (+) step 2 (CG6094 peptidyl-tRNA hydrolase activity) [GO_REF:0000024]
2. peptidyl-tRNA hydrolase activity, enabled by CG6094 [GO_REF:0000024]
   occurs in: mitochondrial matrix [GO_REF:0000111]
   part of: rescue of stalled cytosolic ribosome [GO_REF:0000024]
   is causally upstream of, positive effect (+) step 6 (mIF3 ribosomal small subunit binding) [GO_REF:0000002]
3. peptide chain release factor N(5)-glutamine methyltransferase activity, enabled by HemK1 [GO_REF:0000024]
   input: CG30100 [GO_REF:0000024]
   occurs in: mitochondrial matrix [GO_REF:0000050]
   part of: positive regulation of mitochondrial translation [GO_REF:0000033]
   directly positively regulates (+) step 4 (CG30100 ribosomal large subunit binding) [GO_REF:0000024]
4. ribosomal large subunit binding, enabled by CG30100 [GO_REF:0000024]
   occurs in: mitochondrial matrix [GO_REF:0000111]
   part of: rescue of stalled mitochondrial ribosome [GO_REF:0000024]
   is constitutively upstream of step 5 (CG4884 tRNA binding) [GO_REF:0000024]
5. tRNA binding, enabled by CG4884 [GO_REF:0000024]
   occurs in: mitochondrial matrix [GO_REF:0000024]
   part of: rescue of stalled mitochondrial ribosome [GO_REF:0000024]
   is causally upstream of, positive effect (+) step 6 (mIF3 ribosomal small subunit binding) [GO_REF:0000024]
6. ribosomal small subunit binding, enabled by mIF3 [GO_REF:0000024]
   input: mitochondrial small ribosomal subunit [PMID 27494710]
   occurs in: mitochondrial matrix [GO_REF:0000111]
   part of: mitochondrial translational initiation [GO_REF:0000033]